Proposed model by which mesenchymal stromal cell (MSC) derived soluble PD‐1 ligands modulate the activation status and effector function of CD4+ T cells
Mesenchymal Stromal Cell Secretion of Programmed Death‐1 Ligands Regulates T Cell Mediated Immunosuppression. Lindsay C. Davies, et al. Stem Cells. 2017 Mar;35(3):766-776. PMC5599995, F6

Proposed model by which mesenchymal stromal cell (MSC) derived soluble PD‐1 ligands modulate the activation status and effector function of CD4+ T cells. Within this study we have demonstrated that MSCs can respond to pro‐inflammatory cytokines secreted by activated T cells. MSCs upregulate their secretion of both PD‐L1 and PD‐L2 in response to this stimulus. These ligands bind directly to the PD‐1 receptor on the surface of activated (CD25+) CD4+ T cells resulting in a downregulation of CD25 and the PD‐1 receptor, with repression of the AKT pathway. A decreased phosphorylation of AKT is seen at T308, leading to an upregulation of the transcription factor FOXO3. Decreased CD25 expression and IL‐2 secretion interferes with the positive auto‐ and paracrine feedback loops maintaining the activated state of the T cell. These downstream effects ultimately culminate in a decrease in T cell activation and PD‐1 cell surface expression, IL‐2 production, proliferation and survival. Abbreviations: IL‐2, interleukin‐2; sPD‐L1 and sPD‐L2, soluble programmed death ligands 1 and 2; TCR, T cell receptor.

Automatic matches of the figure's words to Homo sapiens gene names (unchecked): CD28, CD4, PTEN
Automatic matches of the figure's words to Mus musculus gene names (unchecked): Cd28, Cd4, Pten
